N-(4-hydroxyphenyl)arachidonylamide
Homo sapiens, Comparative Toxicogenomics Database, MeSH C107594

N-(4-hydroxyphenyl)arachidonylamide results in decreased activity of protein:
- NFATC2 (PMID 17196940)

N-(4-hydroxyphenyl)arachidonylamide results in decreased expression of mRNA:
- TNF (PMID 17196940)

N-(4-hydroxyphenyl)arachidonylamide results in decreased secretion of protein:
- TNF (PMID 17196940)

N-(4-hydroxyphenyl)arachidonylamide results in increased activity of protein:
- TRPV1 (PMID 30424709)

Interactions in context:
- Ionomycin inhibits the reaction [[N-(4-hydroxyphenyl)arachidonylamide co-treated with Tetradecanoylphorbol Acetate] results in increased expression of TNF protein] (PMID 17196940)
- capsazepine inhibits the reaction [N-(4-hydroxyphenyl)arachidonylamide binds to and results in increased activity of TRPV1 protein] (PMID 11278420)
- Egtazic Acid inhibits the reaction [N-(4-hydroxyphenyl)arachidonylamide binds to and results in increased activity of TRPV1 protein] (PMID 11278420)
- N-(4-hydroxyphenyl)arachidonylamide binds to and results in increased activity of TRPV1 protein (PMID 11278420)
- Rimonabant inhibits the reaction [N-(4-hydroxyphenyl)arachidonylamide binds to and results in increased activity of TRPV1 protein] (PMID 11278420)

Effects on cell and tissue processes:
- 8-bromocyclic GMP inhibits the reaction [[N-(4-hydroxyphenyl)arachidonylamide results in increased activity of TRPV1 protein] which results in increased calcium ion import], in HEK293 Cells (PMID 30424709)
- [N-(4-hydroxyphenyl)arachidonylamide results in increased activity of TRPV1 protein] which results in increased calcium ion import, in HEK293 Cells (PMID 30424709)
- [N-(4-hydroxyphenyl)arachidonylamide results in decreased cellular response to amyloid-beta] which results in decreased cell death, in Neurons, Cell Line, Tumor (PMID 31104297)
- N-(4-hydroxyphenyl)arachidonylamide inhibits the reaction [APP protein modified form results in decreased cellular metabolic process], in Neurons, Cell Line, Tumor (PMID 28721267)
- N-(4-hydroxyphenyl)arachidonylamide results in decreased cellular response to amyloid-beta, in Neurons, Cell Line, Tumor (PMID 31104297)
